PKC1 (SGD:S000000201)
Organism: Saccharomyces cerevisiae S288C
Type: Gene Ontology causal activity model

Annotated activities:
- PKC1 has diacylglycerol-dependent serine/threonine kinase activity; input SYP1 [PMID 26179915]
- PKC1 has diacylglycerol-dependent serine/threonine kinase activity [PMID 8207005]
- PKC1 has diacylglycerol-dependent serine/threonine kinase activity; input SSA1 [PMID 41390490]
- PKC1 acts in regulation of fungal-type cell wall organization [PMID 7874200]
- PKC1 acts in regulation of nuclear-transcribed mRNA poly(A) tail shortening [PMID 21163942]
- PKC1 acts in cellular bud neck septin ring organization [PMID 26179915]
- PKC1 acts in positive regulation of cytoplasmic mRNA processing body assembly [PMID 21163942]
- PKC1 acts in cytoplasmic stress granule assembly (part of cellular response to starvation) [PMID 32184286]
- PKC1 acts in signal transduction [PMID 7874200]
- PKC1 acts in intracellular signal transduction [PMID 7874200]
- PKC1 acts in pexophagy [PMID 20385774]
- PKC1 has zinc ion binding [PMID 30358795]
Other statements:
- PKC1 (located in cellular bud neck) [PMID 26928762]
- PKC1 (located in cytoplasm) [PMID 11545731]
- PKC1 (located in cytoplasmic stress granule) [PMID 32184286]
- PKC1 (located in cytoskeleton) [PMID 15910746]
- PKC1 (located in nucleus) [PMID 11545731]
- PKC1 (located in plasma membrane) [PMID 16622836]
- PKC1 (located in prospore septin filament array) [PMID 24390141]
- PKC1 (located in site of polarized growth) [PMID 10893184]